Candidate Homo sapiens genes, from OCR of the figure and alias matching: MAPK1, MAPK3, MAPK8, MAPK12, MAPK11, MAPK14, MAPK13, MAPK9, MAPK10

Caption: Schematic representation of the two-component and the multistep phosphorelay signaling systems. A, The prototypical two-component pathway uses a single phosphoryl transfer event between a His protein kinase and its cognate response regulator. B, The multistep His-to-Asp phosphorelay system in which a His-containing phosphotransfer protein serves as a phosphoryl acceptor and donor between the hybrid protein kinase and the response regulator. In yeast (Saccharomyces cerevisiae) osmosensing, the phosphorelay connects to an MAPK cascade (). In Arabidopsis cytokinin signaling, a response regulator directly regulates its target gene expression (). The vertical bars represent transmembrane domains. H, His; D, Asp; P, phosphoryl group.
Paper: Two-Component Signal Transduction Pathways in Arabidopsis. Ildoo Hwang, et al. Plant Physiol. 2002 Jun;129(2):500-515. PMC161668, Figure 1
Pathway figure: Schematic representation of the two-component and the multistep phosphorelay signaling systems
